One subsystem of Chang2011_MetabolicNetworkReconstruction_ChlamydomonasReinhardtii (BioModels MODEL1106200000), a genome-scale metabolic model of Chlamydomonas reinhardtii: 33 reactions and 21 genes.

reaction | equation | compartment | EC | gene rule | PMID
hydroxymethylglutaryl-coa lyase | Hydroxymethylglutaryl-CoA -> Acetoacetate + Acetyl-CoA + H+ | mitochondria | 4.1.3.4 | CRv4_Au5.s12.g2789.t1 | -
methylglutaconyl-coa hydratase | Hydroxymethylglutaryl-CoA <-> 3-Methylglutaconyl-CoA + H2O | mitochondria | - | CRv4_Au5.s2.g8635.t1 | -
hydroxymethylglutaryl-coa synthase | Acetoacetyl-CoA + Acetyl-CoA + H2O -> Coenzyme A + Hydroxymethylglutaryl-CoA | cytosol | 2.3.3.10 | CRv4_Au5.s16.g6630.t1 | -
2-oxoisovalerate dehydrogenase (acylating; 3-methyl-2-oxopentanoate), mitochondrial | (S)-3-Methyl-2-oxopentanoate + Coenzyme A + Nicotinamide adenine dinucleotide -> (S)-2-Methylbutanoyl-CoA + CO2 + Nicotinamide adenine dinucleotide - reduced | mitochondria | 1.2.1, 1.2.1.25 | CRv4_Au5.s6.g13618.t1 or CRv4_Au5.s12.g3863.t1 or CRv4_Au5.s4.g11844.t1 | -
2-methylacyl-coa dehydrogenase, trans-2-Methylbut-2-enoyl-CoA forming | (S)-2-Methylbutanoyl-CoA + Flavin adenine dinucleotide oxidized -> trans-2-Methylbut-2-enoyl-CoA + Flavin adenine dinucleotide reduced | mitochondria | - | CRv4_Au5.s6.g13324.t1 | -
enoyl-coa hydratase, 3-Hydroxy-2-methylbutyryl-CoA forming | trans-2-Methylbut-2-enoyl-CoA + H2O -> (S)-3-Hydroxy-2-methylbutyryl-CoA | mitochondria | - | CRv4_Au5.s10.g896.t1 | -
(2S,3S)-3-hydroxy-2-methylbutanoyl-CoA:NAD+ oxidoreductase | (S)-3-Hydroxy-2-methylbutyryl-CoA + Nicotinamide adenine dinucleotide <-> 2-Methyl-3-acetoacetyl-CoA + H+ + Nicotinamide adenine dinucleotide - reduced | mitochondria | - | CRv4_Au5.s16.g6952.t1 or CRv4_Au5.s17.g7577.t1 or CRv4_Au5.s6.g13556.t1 or CRv4_Au5.s6.g13557.t1 | -
Acetyl-CoA C-acyltransferase | 2-Methyl-3-acetoacetyl-CoA + Coenzyme A -> Acetyl-CoA + Propanoyl-CoA | mitochondria | - | CRv4_Au5.s17.g7516.t1 | -
dihydrolipoamide dehydrogenase (E3), mitochondrial | Dihydrolipoamide + Nicotinamide adenine dinucleotide <-> H+ + Lipoamide + Nicotinamide adenine dinucleotide - reduced | mitochondria | - | CRv4_Au5.s31.g11386.t1 | -
3-methyl-2-oxobutanoate dehydrogenase, 2-Methyl-1-hydroxybutyl-ThPP transforming | 2-Methyl-1-hydroxybutyl-ThPP + Lipoamide -> S-(2-Methylbutanoyl)-dihydrolipoamide + Thiamine diphosphate | mitochondria | - | CRv4_Au5.s12.g3863.t1 and CRv4_Au5.s6.g13618.t1 | -
dihydrolipoyllysine-residue (2-methylpropanoyl)transferase, 2-Methylbutanoyl-CoA forming | S-(2-Methylbutanoyl)-dihydrolipoamide + Coenzyme A -> (S)-2-Methylbutanoyl-CoA + Dihydrolipoamide | mitochondria | - | CRv4_Au5.s4.g11844.t1 | -
3-methyl-2-oxobutanoate dehydrogenase | 3-Methyl-2-oxobutanoate + H+ + Thiamine diphosphate -> 2-Methyl-1-hydroxypropyl-ThPP + CO2 | mitochondria | 1.2.4.4 | CRv4_Au5.s12.g3863.t1 and CRv4_Au5.s6.g13618.t1 | -
3-methyl-2-oxobutanoate dehydrogenase, 2-Methyl-1-hydroxypropyl-ThPP transforming | 2-Methyl-1-hydroxypropyl-ThPP + Lipoamide -> S-(2-Methylpropanoyl)-dihydrolipoamide + Thiamine diphosphate | mitochondria | - | CRv4_Au5.s12.g3863.t1 and CRv4_Au5.s6.g13618.t1 | -
dihydrolipoyllysine-residue (2-methylpropanoyl)transferase, Isobutyryl-CoA forming | S-(2-Methylpropanoyl)-dihydrolipoamide + Coenzyme A -> Dihydrolipoamide + Isobutyryl-CoA | mitochondria | - | CRv4_Au5.s4.g11844.t1 | -
2-methylacyl-coa dehydrogenase, 2-Methylprop-2-enoyl-CoA forming | Flavin adenine dinucleotide oxidized + Isobutyryl-CoA -> 2-Methylprop-2-enoyl-CoA + Flavin adenine dinucleotide reduced | mitochondria | - | CRv4_Au5.s6.g13324.t1 | -
enoyl-coa hydratase, 3-Hydroxyisobutyryl-CoA forming | 2-Methylprop-2-enoyl-CoA + H2O -> (S)-3-Hydroxyisobutyryl-CoA | mitochondria | - | CRv4_Au5.s10.g896.t1 | -
3-hydroxyisobutyryl-coa hydrolase, mitochondrial | (S)-3-Hydroxyisobutyryl-CoA + H2O -> (S)-3-Hydroxyisobutyrate + Coenzyme A + H+ | mitochondria | 3.1.2.4 | CRv4_Au5.s13.g5040.t1 | -
3-Hydroxy-2-methylpropanoate:NAD+ oxidoreductase | (S)-3-Hydroxyisobutyrate + Nicotinamide adenine dinucleotide <-> H+ + (S)-Methylmalonate semialdehyde + Nicotinamide adenine dinucleotide - reduced | mitochondria | 1.1.1.31, 1.1.1.35 | CRv4_Au5.s16.g6744.t1 or CRv4_Au5.s16.g6952.t1 or CRv4_Au5.s17.g7577.t1 or CRv4_Au5.s6.g13556.t1 or CRv4_Au5.s6.g13557.t1 | -
aldehyde dehydrogenase (NAD+) | H2O + (S)-Methylmalonate semialdehyde + Nicotinamide adenine dinucleotide -> 2 H+ + Methylmalonate + Nicotinamide adenine dinucleotide - reduced | mitochondria | 1.2.1.3 | CRv4_Au5.s12.g3076.t1 | -
methylmalonate-semialdehyde dehydrogenase (acylating) | Coenzyme A + (S)-Methylmalonate semialdehyde + Nicotinamide adenine dinucleotide -> CO2 + Nicotinamide adenine dinucleotide - reduced + Propanoyl-CoA | mitochondria | 1.2.1.27 | CRv4_Au5.s16.g6565.t1 | -
3-methyl-2-oxobutanoate dehydrogenase, 3-Methyl-2-oxopentanoate transforming | (S)-3-Methyl-2-oxopentanoate + H+ + Thiamine diphosphate -> 2-Methyl-1-hydroxybutyl-ThPP + CO2 | mitochondria | - | CRv4_Au5.s12.g3863.t1 and CRv4_Au5.s6.g13618.t1 | -
3-methyl-2-oxobutanoate dehydrogenase, 4-Methyl-2-oxopentanoate transforming | 4-Methyl-2-oxopentanoate + H+ + Thiamine diphosphate -> 3-Methyl-1-hydroxybutyl-ThPP + CO2 | mitochondria | - | CRv4_Au5.s12.g3863.t1 and CRv4_Au5.s6.g13618.t1 | -
3-methyl-2-oxobutanoate dehydrogenase, 3-Methyl-1-hydroxybutyl-ThPP transforming | 3-Methyl-1-hydroxybutyl-ThPP + Lipoamide -> S-(3-Methylbutanoyl)-dihydrolipoamide + Thiamine diphosphate | mitochondria | - | CRv4_Au5.s12.g3863.t1 and CRv4_Au5.s6.g13618.t1 | -
dihydrolipoyllysine-residue (2-methylpropanoyl)transferase, Isovaleryl-CoA forming | S-(3-Methylbutanoyl)-dihydrolipoamide + Coenzyme A -> Dihydrolipoamide + Isovaleryl-CoA | mitochondria | - | CRv4_Au5.s4.g11844.t1 | -
isovaleryl-coa dehydrogenase | Flavin adenine dinucleotide oxidized + Isovaleryl-CoA -> 3-Methylbut-2-enoyl-CoA + Flavin adenine dinucleotide reduced | mitochondria | - | CRv4_Au5.s6.g13324.t1 | -
enoyl-coa hydratase, 3-Hydroxyisovaleryl-CoA forming | 3-Methylbut-2-enoyl-CoA + H2O <-> 3-Hydroxyisovaleryl-CoA | mitochondria | - | CRv4_Au5.s10.g896.t1 | -
methylcrotonoyl-coa carboxylase | 3-Methylbut-2-enoyl-CoA + ATP + Bicarbonate -> 3-Methylglutaconyl-CoA + ADP + Phosphate | mitochondria | 6.4.1.4 | CRv4_Au5.s13.g4932.t1 and CRv4_Au5.s3.g10770.t1 | -
branched-chain-amino-acid transaminase | (S)-3-Methyl-2-oxopentanoate + L-Glutamate <-> 2-Oxoglutarate + L-Isoleucine | cytosol | - | CRv4_Au5.s10.g799.t1 | -
branched-chain-amino-acid transaminase, glutamate forming | 2-Oxoglutarate + L-Leucine <-> 4-Methyl-2-oxopentanoate + L-Glutamate | cytosol | - | CRv4_Au5.s10.g799.t1 | -
branched-chain-amino-acid transaminase, valine forming | 2-Oxoglutarate + L-Valine -> 3-Methyl-2-oxobutanoate + L-Glutamate | cytosol | - | CRv4_Au5.s10.g799.t1 | -
branched-chain-amino-acid transaminase, glutamate forming, chloroplast | 2-Oxoglutarate + L-Leucine <-> 4-Methyl-2-oxopentanoate + L-Glutamate | chloroplast | - | CRv4_Au5.s10.g799.t1 | -
branched-chain-amino-acid transaminase, chloroplast | (S)-3-Methyl-2-oxopentanoate + L-Glutamate <-> 2-Oxoglutarate + L-Isoleucine | chloroplast | 2.6.1.42 | CRv4_Au5.s10.g799.t1 | -
branched-chain-amino-acid transaminase, valine forming, chloroplast | 2-Oxoglutarate + L-Valine -> 3-Methyl-2-oxobutanoate + L-Glutamate | chloroplast | - | CRv4_Au5.s10.g799.t1 | -

Subsystem: Valine, leucine and isoleucine degradation